cspD
Escherichia coli K-12 MG1655, RegulonDB 14.5

Location: 922366-922590, reverse strand
Promoter sequences: the transcription start is the capital letter

Genes in order:
1. cspD (b0880): DNA replication inhibitor CspD

Transcription units:
- cspD, from promoter cspDp (sigma70), start -86 from cspD, sequence tgccccttgtcccctgtcaaatgcttgacggctcgccctaattctctaaattgtatttctAgagttggcgaggttttgaac; activated by CRP-cyclic-AMP, ppGpp, H-NS; repressed by MqsA. Weak evidence, PMID 9260955, 31540875, 24509317.
